An enzyme

## Reaction
- a (3R)-3-hydroxyacyl-[acyl-carrier protein] + NADP+ = a 3-oxoacyl-[acyl-carrier protein] + NADPH + H+

## Reactions in KEGG
- 3-Ketoglutaryl-[acp] methyl ester + NADPH + H+ <=> 3-Hydroxyglutaryl-[acp] methyl ester + NADP+ (R10116)
- 3-Ketopimeloyl-[acp] methyl ester + NADPH + H+ <=> 3-Hydroxypimeloyl-[acp] methyl ester + NADP+ (R10120)
- (3R)-3-Hydroxyacyl-[acyl-carrier protein] + NADP+ <=> 3-Oxoacyl-[acyl-carrier protein] + NADPH + H+ (R02767)
- (3R)-3-Hydroxybutanoyl-[acyl-carrier protein] + NADP+ <=> Acetoacetyl-[acp] + NADPH + H+ (R04533)
- (3R)-3-Hydroxydecanoyl-[acyl-carrier protein] + NADP+ <=> 3-Oxodecanoyl-[acp] + NADPH (R04534)
- (3R)-3-Hydroxyoctanoyl-[acyl-carrier protein] + NADP+ <=> 3-Oxooctanoyl-[acp] + NADPH + H+ (R04536)
- (3R)-3-Hydroxypalmitoyl-[acyl-carrier protein] + NADP+ <=> 3-Oxohexadecanoyl-[acp] + NADPH + H+ (R04543)
- (3R)-3-Hydroxytetradecanoyl-[acyl-carrier protein] + NADP+ <=> 3-Oxotetradecanoyl-[acp] + NADPH + H+ (R04566)
- (3R)-3-Hydroxyhexanoyl-[acyl-carrier protein] + NADP+ <=> 3-Oxohexanoyl-[acp] + NADPH + H+ (R04953)
- (3R)-3-Hydroxydodecanoyl-[acyl-carrier protein] + NADP+ <=> 3-Oxododecanoyl-[acp] + NADPH + H+ (R04964)
- 3-Oxostearoyl-[acp] + NADPH + H+ <=> (3R)-3-Hydroxyoctadecanoyl-[acyl-carrier protein] + NADP+ (R07763)

## Substrates
- (3R)-3-hydroxyacyl-[acyl-carrier protein]; NADP+

## Products
- 3-oxoacyl-[acyl-carrier protein]; NADPH; H+

## Pathways
- Fatty acid biosynthesis (map00061)
- Biotin metabolism (map00780)
- Metabolic pathways (map01100)

This enzyme is 3-oxoacyl-[acyl-carrier-protein] reductase.
EC 1.1.1.100
Class: Oxidoreductases > Acting on the CH-OH group of donors > With NAD+ or NADP+ as acceptor
Systematic name: (3R)-3-hydroxyacyl-[acyl-carrier protein]:NADP+ oxidoreductase
Also called: beta-ketoacyl-[acyl-carrier protein](ACP) reductase; beta-ketoacyl acyl carrier protein (ACP) reductase; beta-ketoacyl reductase; beta-ketoacyl thioester reductase; beta-ketoacyl-ACP reductase; beta-ketoacyl-acyl carrier protein reductase; 3-ketoacyl acyl carrier protein reductase; NADPH-specific 3-oxoacyl-[acylcarrier protein]reductase; 3-oxoacyl-[ACP]reductase; (3R)-3-hydroxyacyl-[acyl-carrier-protein]:NADP+ oxidoreductase

## Comment
- Exhibits a marked preference for acyl-carrier-protein derivatives over CoA derivatives as substrates.

## Orthologs
- rhamnolipid biosynthesis beta-ketoacyl reductase (rhlG, K29066)
- 3-oxoacyl-[acyl-carrier protein] reductase (fabG, OAR1, K00059): budding yeast OAR1; Arabidopsis AT1G24360, AT3G03980, AT3G04000, AT4G13180, AT5G18210; E. coli fabG

## History
- EC 1.1.1.100 created 1972, modified 1976

## References
- Prescott DJ and Vagelos PR. Acyl carrier protein. Adv Enzymol Relat Areas Mol Biol 36:269-311 (1972) PMID:4561013
- Shimakata T and Stumpf PK. Purification and characterizations of beta-Ketoacyl-[acyl-carrier-protein] reductase, beta-hydroxyacyl-[acylcarrier-protein] dehydrase, and enoyl-[acyl-carrier-protein] reductase from Spinacia oleracea leaves. Arch Biochem Biophys 218:77-91 (1982) PMID:6756317
- Toomey RE and Wakil SJ. Studies on the mechanism of fatty acid synthesis. XV. Preparation and general properties of beta-ketoacyl acyl carrier protein reductase from Escherichia coli. Biochim Biophys Acta 116:189-97 (1966) PMID:4381013
